# glucosylglycerate phosphorylase
KEGG ortholog K22597
EC: 2.4.1.352

[Reactions catalysed]
* 2-O-(alpha-D-Glucopyranosyl)-D-glycerate + Orthophosphate <=> D-Glucose 1-phosphate + D-Glycerate (R11959)

[Functional classification]
* KEGG Orthology (KO) > Not Included in Pathway or Brite > Unclassified: metabolism > Enzymes with EC numbers
* Enzymes > 2. Transferases > 2.4  Glycosyltransferases > 2.4.1  Hexosyltransferases > 2.4.1.352  glucosylglycerate phosphorylase

[Genes in model organisms]
* Escherichia coli K-12 MG1655: ycjM

[Cross-references]
* COG: COG0366
* GO: 0110068
* CAZy: GH13

[References]
* Franceus J et al. Glucosylglycerate Phosphorylase, an Enzyme with Novel Specificity Involved in Compatible Solute Metabolism. Appl Environ Microbiol 83:e01434-17 (2017) PMID:28754708
